WEE1 G2 checkpoint kinase
Class: enzyme
Family: WEE family
Genes: human WEE1; mouse Wee1; rat Wee1

Ligands:
- APO-50815 (inhibitor, inhibition; pIC50 8.1; human; PMID 42030708)
- PD166285 (inhibitor, inhibition; pIC50 7.6; human; PMID 11719452)
- adavosertib (inhibitor, inhibition; pIC50 8.3; human)
- azenosertib (inhibitor, inhibition; pIC50 8.4; human; PMID 34423975)
- compound 23f [Zhang et al., 2025] (inhibitor, inhibition; pIC50 8.9; human)
- sirusertib (inhibitor, inhibition; pIC50 7.0-8.0; human)
- surbinsertib (inhibitor, inhibition; pIC50 7.0; human)
- zedoresertib (inhibitor, inhibition; pIC50 9.1; human; PMID 38955347)
- BMS-986463 (binding; pEC50 9.0; human; Degrader)